Subunit: BCOR
Organism: Homo sapiens

Complexes listed under this subunit:
1. BCL6 x8, BCOR x8 [PDB; PDB:3bim]